MNXR200985: reaction in the MetaNetX namespace

Reaction: 2 1'-[1,2-di-(9Z-octadecenoyl)-sn-glycero-3-phospho]-3'-[1-(9Z-octadecenoyl)-sn-glycero-3-phospho]-glycerol = 1',3'-bis-[1-(9Z-octadecenoyl)-sn-glycero-3-phospho]-glycerol + 1',3'-bis[1,2-di-(9Z-octadecenoyl)-sn-glycero-3-phospho]-glycerol
Mass and charge balanced.
Compounds:
- 1'-[1,2-di-(9Z-octadecenoyl)-sn-glycero-3-phospho]-3'-[1-(9Z-octadecenoyl)-sn-glycero-3-phospho]-glycerol (MNXM146031; chebi:77259), C63H116O16P2, charge -2, SMILES CCCCCCCC/C=C\CCCCCCCC(=O)OC[C@@H](O)COP(=O)([O-])OCC(O)COP(=O)([O-])OC[C@@H](COC(=O)CCCCCCC/C=C\CCCCCCCC)OC(=O)CCCCCCC/C=C\CCCCCCCC
- 1',3'-bis-[1-(9Z-octadecenoyl)-sn-glycero-3-phospho]-glycerol (MNXM146723; chebi:77256), C45H84O15P2, charge -2, SMILES CCCCCCCC/C=C\CCCCCCCC(=O)OC[C@@H](O)COP(=O)([O-])OCC(O)COP(=O)([O-])OC[C@H](O)COC(=O)CCCCCCC/C=C\CCCCCCCC
- 1',3'-bis[1,2-di-(9Z-octadecenoyl)-sn-glycero-3-phospho]-glycerol (MNXM83990; chebi:77253), C81H148O17P2, charge -2, SMILES CCCCCCCC/C=C\CCCCCCCC(=O)OC[C@H](COP(=O)([O-])OCC(O)COP(=O)([O-])OC[C@@H](COC(=O)CCCCCCC/C=C\CCCCCCCC)OC(=O)CCCCCCC/C=C\CCCCCCCC)OC(=O)CCCCCCC/C=C\CCCCCCCC

The same reaction in each source database:
- Rhea 67784: 2 1'-[1,2-di-(9Z-octadecenoyl)-sn-glycero-3-phospho]-3'-[1-(9Z-octadecenoyl)-sn-glycero-3-phospho]-glycerol = 1',3'-bis-[1-(9Z-octadecenoyl)-sn-glycero-3-phospho]-glycerol + 1',3'-bis[1,2-di-(9Z-octadecenoyl)-sn-glycero-3-phospho]-glycerol
